Organism: Homo sapiens
Source: DisGeNet, disease

Members (6):
1. ANOS1, CHD7, FGF8, FGFR1, PROK2, PROKR2

Category: Kallmann Syndrome 2 (disorder)